tetrahydrocurcumin + ATP + H2O = tetrahydrocurcumin 8-O-phosphate + AMP + phosphate + 2 H(+)
Rhea reaction RHEA:88023

Participants:
- tetrahydrocurcumin: CHEBI:67263; formula C21H24O6, charge 0; SMILES COc1cc(CCC(=O)CC(=O)CCc2ccc(O)c(OC)c2)ccc1O
- ATP [ATP(4−)]: CHEBI:30616; formula C10H12N5O13P3, charge -4; SMILES Nc1ncnc2c1ncn2[C@@H]1O[C@H](COP(=O)([O-])OP(=O)([O-])OP(=O)([O-])[O-])[C@@H](O)[C@H]1O
- H2O [water]: CHEBI:15377; formula H2O, charge 0; SMILES O
- tetrahydrocurcumin 8-O-phosphate [tetrahydrocurcumin 8-O-phosphate(2-)]: CHEBI:747540; formula C21H23O9P, charge -2
- AMP [adenosine 5'-monophosphate(2−)]: CHEBI:456215; formula C10H12N5O7P, charge -2; SMILES Nc1ncnc2c1ncn2[C@@H]1O[C@H](COP(=O)([O-])[O-])[C@@H](O)[C@H]1O
- phosphate [hydrogenphosphate]: CHEBI:43474; formula HO4P, charge -2; SMILES O=P([O-])([O-])O
- 2 x H(+) [hydron]: CHEBI:15378; formula H, charge 1; SMILES [H+]
Status: approved, chemically balanced.
Comment: Published in: Hsu, C., Tsai, H.Y., Chen, S.D., Chang, C.F. and Su, N.W. Molecular insights into a promiscuous dikinase catalyzing monophosphorylation of structurally diverse natural polyphenols. ACS Catalysis 15 (2025) 13179–13191. DOI:10.1021/acscatal.5c03147
